Reaction: dTDP-4-amino-4,6-dideoxy-D-glucose:2-oxoglutarate aminotransferase
KEGG reaction R02773

[Equation]
dTDP-4-amino-4,6-dideoxy-D-glucose + 2-Oxoglutarate <=> dTDP-4-oxo-6-deoxy-D-glucose + L-Glutamate

[Compounds]
  L-Glutamate (C00025, C5H9NO4)
  2-Oxoglutarate (C00026, C5H6O5)
  dTDP-4-amino-4,6-dideoxy-D-glucose (C04268, C16H27N3O14P2)
  dTDP-4-oxo-6-deoxy-D-glucose (C11907, C16H24N2O15P2)

[Substrate-product pairs]
  L-Glutamate / 2-Oxoglutarate (RC00006)
  dTDP-4-amino-4,6-dideoxy-D-glucose / dTDP-4-oxo-6-deoxy-D-glucose (RC00781)

[Pathways]
  Polyketide sugar unit biosynthesis (map00523)
  Acarbose and validamycin biosynthesis (map00525)
  Biosynthesis of various nucleotide sugars (map00541)
  Metabolic pathways (map01100)
  Biosynthesis of secondary metabolites (map01110)
  Biosynthesis of nucleotide sugars (map01250)

[Modules]
  dTDP-D-desosamine biosynthesis (M00797)
  dTDP-Qui4NAc biosynthesis, Glc-1P => dTDP-Qui4NAc (M01026)

[Enzymes]
  dTDP-4-amino-4,6-dideoxy-D-glucose transaminase (EC 2.6.1.33)

[Orthologs]
  dTDP-4-amino-4,6-dideoxy-D-glucose transaminase (desI, eryCIV, K13308)
  dTDP-4-amino-4,6-dideoxy-D-glucose transaminase (acbV, K20428)
  dTDP-4-amino-4,6-dideoxy-D-glucose transaminase (vioA, K20429)
  dTDP-4-amino-4,6-dideoxy-D-glucose/dTDP-4-amino-2,4-dideoxy-beta-L-xylose transaminase (calS13, atmS13, K21328)

[Cross-references]
  RHEA: 19088
